EC 2.1.2.3: phosphoribosylaminoimidazolecarboxamide formyltransferase

Other names: 10-formyltetrahydrofolate:5'-phosphoribosyl-5-amino-4-imidazolecarboxamide formyltransferase; 5'-phosphoribosyl-5-amino-4-imidazolecarboxamide formyltransferase; 5-amino-1-ribosyl-4-imidazolecarboxamide 5'-phosphate transformylase; 5-amino-4-imidazolecarboxamide ribonucleotide transformylase; 5-amino-4-imidazolecarboxamide ribotide transformylase; AICAR formyltransferase; AICAR transformylase; aminoimidazolecarboxamide ribonucleotide transformylase
Class: Transferases (EC 2.-.-.-) > Transferring one-carbon groups (EC 2.1.-.-) > Hydroxymethyl-, formyl- and related transferases (EC 2.1.2.-)
Reaction catalysed:
- (6R)-10-formyltetrahydrofolate + 5-amino-1-(5-phospho-beta-D-ribosyl)imidazole-4-carboxamide = 5-formamido-1-(5-phospho-D-ribosyl)imidazole-4-carboxamide + (6S)-5,6,7,8-tetrahydrofolate
Rhea reactions: (6R)-10-formyltetrahydrofolate + 5-amino-1-(5-phospho-beta-D-ribosyl)imidazole-4-carboxamide = 5-formamido-1-(5-phospho-D-ribosyl)imidazole-4-carboxamide + (6S)-5,6,7,8-tetrahydrofolate (RHEA:22192)
Pathways recorded on its proteins:
- Purine metabolism; IMP biosynthesis via de novo pathway; 5-formamido-1-(5-phospho-D-ribosyl)imidazole-4-carboxamide from 5-amino-1-(5-phospho-D-ribosyl)imidazole-4-carboxamide (10-formyl THF route) (472)
- Purine metabolism; IMP biosynthesis via de novo pathway; IMP from 5-formamido-1-(5-phospho-D-ribosyl)imidazole-4-carboxamide (472)

Swiss-Prot proteins (472 in 471 organisms):
- Acaryochloris marina (strain MBIC 11017): purH (B0BZH9)
- Acetivibrio thermocellus (strain ATCC 27405 / DSM 1237 / JCM 9322 / NBRC 103400 / NCIMB 10682 / NRRL B-4536 / VPI 7372) (Clostridium thermocellum): purH (A3DEU9)
- Acidiphilium cryptum (strain JF-5): purH (A5FUH4)
- Acidithiobacillus ferrooxidans (strain ATCC 23270 / DSM 14882 / CIP 104768 / NCIMB 8455) (Ferrobacillus ferrooxidans (strain ATCC 23270)): purH (B7J5P7)
- Acidithiobacillus ferrooxidans (strain ATCC 53993 / BNL-5-31) (Leptospirillum ferrooxidans (ATCC 53993)): purH (B5EL42)
- Aeromonas hydrophila subsp. hydrophila (strain ATCC 7966 / DSM 30187 / BCRC 13018 / CCUG 14551 / JCM 1027 / KCTC 2358 / NCIMB 9240 / NCTC 8049): purH (A0KGJ2)
- Aeromonas salmonicida (strain A449): purH (A4SR98)
- Agrobacterium fabrum (strain C58 / ATCC 33970) (Agrobacterium tumefaciens (strain C58)): purH (Q8UBM8)
- Alcanivorax borkumensis (strain ATCC 700651 / DSM 11573 / NCIMB 13689 / SK2): purH (Q0VMY5)
- Aliivibrio fischeri (strain ATCC 700601 / ES114) (Vibrio fischeri): purH (Q5E257)
- Aliivibrio fischeri (strain MJ11) (Vibrio fischeri): purH (B5FC70)
- Aliivibrio salmonicida (strain LFI1238) (Vibrio salmonicida (strain LFI1238)): purH (B6ENA8)
- Alkaliphilus metalliredigens (strain QYMF): purH (A6TLS7)
- Alkaliphilus oremlandii (strain OhILAs) (Clostridium oremlandii (strain OhILAs)): purH (A8MLI9)
- Allochromatium vinosum (strain ATCC 17899 / DSM 180 / NBRC 103801 / NCIMB 10441 / D) (Chromatium vinosum): purH (Q46480)
- Alteromonas mediterranea (strain DSM 17117 / CIP 110805 / LMG 28347 / Deep ecotype): purH (B4S133)
- Anaeromyxobacter dehalogenans (strain 2CP-C): purH (Q2IKQ7)
- Anaeromyxobacter dehalogenans (strain ATCC BAA-258 / DSM 21875 / 2CP-1): purH (B8JHC9)
- Anaeromyxobacter sp. (strain Fw109-5): purH (A7HA60)
- Anaeromyxobacter sp. (strain K): purH (B4UJ61)
- Anoxybacillus flavithermus (strain DSM 21510 / WK1): purH (B7GFU2)
- Aquifex aeolicus (strain VF5): purH (O67775)
- Azotobacter vinelandii (strain DJ / ATCC BAA-1303): purH (C1DLJ1)
- Bacillus anthracis: purH (Q81ZG8)
- Bacillus anthracis (strain A0248): purH (C3PBN4)
- Bacillus anthracis (strain CDC 684 / NRRL 3495): purH (C3L536)
- Bacillus cereus (strain 03BB102): purH (C1EV67)
- Bacillus cereus (strain AH187): purH (B7HS36)
- Bacillus cereus (strain AH820): purH (B7JM89)
- Bacillus cereus (strain ATCC 10987 / NRS 248): purH (Q73EN1)
- Bacillus cereus (strain ATCC 14579 / DSM 31 / CCUG 7414 / JCM 2152 / NBRC 15305 / NCIMB 9373 / NCTC 2599 / NRRL B-3711): purH (Q81IP9)
- Bacillus cereus (strain B4264): purH (B7H4U0)
- Bacillus cereus (strain G9842): purH (B7IUV7)
- Bacillus cereus (strain Q1): purH (B9J1K9)
- Bacillus cereus (strain ZK / E33L): purH (Q63GS9)
- Bacillus cytotoxicus (strain DSM 22905 / CIP 110041 / 391-98 / NVH 391-98): purH (A7GKI2)
- Bacillus mycoides (strain KBAB4) (Bacillus weihenstephanensis): purH (A9VRF5)
- Bacillus subtilis (strain 168): purH (P12048)
- Bacillus thuringiensis (strain Al Hakam): purH (A0R900)
- Bacillus thuringiensis subsp. konkukian (strain 97-27): purH (Q6HPA0)
- Bacteroides thetaiotaomicron (strain ATCC 29148 / DSM 2079 / JCM 5827 / CCUG 10774 / NCTC 10582 / VPI-5482 / E50): purH (Q8A155)
- Bartonella bacilliformis (strain ATCC 35685 / KC583 / Herrer 020/F12,63): purH (A1UR09)
- Bartonella henselae (strain ATCC 49882 / DSM 28221 / CCUG 30454 / Houston 1) (Rochalimaea henselae): purH (Q6G5S5)
- Bartonella quintana (strain Toulouse) (Rochalimaea quintana): purH (Q6FYG4)
- Bartonella tribocorum (strain DSM 28219 / CCUG 45778 / CIP 105476 / IBS 506): purH (A9IZD0)
- Baumannia cicadellinicola subsp. Homalodisca coagulata: purH (Q1LU51)
- Bifidobacterium longum (strain DJO10A): purH (B3DRY6)
- Bifidobacterium longum (strain NCC 2705): purH (Q8G6B1)
- Bos taurus (Bovine): ATIC (Q0VCK0)
- Brachyspira hyodysenteriae (strain ATCC 49526 / WA1): purH (C0QXU6)
- Bradyrhizobium diazoefficiens (strain JCM 10833 / BCRC 13528 / IAM 13628 / NBRC 14792 / USDA 110): purH (Q89WU7)
- Brucella abortus (strain 2308): purH (Q2YLH0)
- Brucella abortus (strain S19): purH (B2S7P0)
- Brucella abortus biovar 1 (strain 9-941): purH (Q57B71)
- Brucella anthropi (strain ATCC 49188 / DSM 6882 / CCUG 24695 / JCM 21032 / LMG 3331 / NBRC 15819 / NCTC 12168 / Alc 37) (Ochrobactrum anthropi): purH (A6WXV3)
- Brucella canis (strain ATCC 23365 / NCTC 10854 / RM-666): purH (A9M854)
- Brucella melitensis biotype 1 (strain ATCC 23456 / CCUG 17765 / NCTC 10094 / 16M): purH (P67539)
- Brucella melitensis biotype 2 (strain ATCC 23457): purH (C0RF67)
- Brucella ovis (strain ATCC 25840 / 63/290 / NCTC 10512): purH (A5VSF8)
- Brucella suis (strain ATCC 23445 / NCTC 10510): purH (A9WWU1)
- Brucella suis biovar 1 (strain 1330): purH (P67540)
- Buchnera aphidicola subsp. Acyrthosiphon pisum (strain 5A): purH (B8D8J3)
- Buchnera aphidicola subsp. Acyrthosiphon pisum (strain APS) (Acyrthosiphon pisum symbiotic bacterium): purH (P57143)
- Buchnera aphidicola subsp. Acyrthosiphon pisum (strain Tuc7): purH (B8D6U7)
- Buchnera aphidicola subsp. Baizongia pistaciae (strain Bp): purH (Q89B23)
- Buchnera aphidicola subsp. Schizaphis graminum (strain Sg): purH (Q8KA70)
- Burkholderia ambifaria (strain ATCC BAA-244 / DSM 16087 / CCUG 44356 / LMG 19182 / AMMD) (Burkholderia cepacia (strain AMMD)): purH (Q0BI80)
- Burkholderia ambifaria (strain MC40-6): purH (B1YTE2)
- Burkholderia cenocepacia (strain ATCC BAA-245 / DSM 16553 / LMG 16656 / NCTC 13227 / J2315 / CF5610) (Burkholderia cepacia (strain J2315)): purH (B4EES4)
- Burkholderia cenocepacia (strain HI2424): purH (A0K4L7)
- Burkholderia lata (strain ATCC 17760 / DSM 23089 / LMG 22485 / NCIMB 9086 / R18194 / 383): purH (Q39JI8)
- Burkholderia mallei (strain ATCC 23344): purH (Q62HA6)
- Burkholderia mallei (strain NCTC 10229): purH (A2S597)
- Burkholderia mallei (strain NCTC 10247): purH (A3MP76)
- Burkholderia mallei (strain SAVP1): purH (A1V068)
- Burkholderia multivorans (strain ATCC 17616 / 249): purH (A9AH70)
- Burkholderia orbicola (strain AU 1054): purH (Q1BZ33)
- Burkholderia orbicola (strain MC0-3): purH (B1JVV6)
- Burkholderia pseudomallei (strain 1106a): purH (A3NZ64)
- Burkholderia pseudomallei (strain 1710b): purH (Q3JNS8)
- Burkholderia pseudomallei (strain 668): purH (A3NDF2)
- Burkholderia pseudomallei (strain K96243): purH (Q63QX8)
- Burkholderia thailandensis (strain ATCC 700388 / DSM 13276 / CCUG 48851 / CIP 106301 / E264): purH (Q2SZ52)
- Burkholderia vietnamiensis (strain G4 / LMG 22486) (Burkholderia cepacia (strain R1808)): purH (A4JBL5)
- Caldanaerobacter subterraneus subsp. tengcongensis (strain DSM 15242 / JCM 11007 / NBRC 100824 / MB4) (Thermoanaerobacter tengcongensis): purH (Q8RC55)
- Caldicellulosiruptor bescii (strain ATCC BAA-1888 / DSM 6725 / KCTC 15123 / Z-1320) (Anaerocellum thermophilum): purH (B9MS89)
- Caldicellulosiruptor saccharolyticus (strain ATCC 43494 / DSM 8903 / Tp8T 6331): purH (A4XKZ2)
- Campylobacter concisus (strain 13826): purH (A7ZCZ7)
- Campylobacter curvus (strain 525.92): purH (A7GYY6)
- Campylobacter jejuni (strain RM1221): purH (Q5HUK6)
- Campylobacter jejuni subsp. doylei (strain ATCC BAA-1458 / RM4099 / 269.97): purH (A7H375)
- Campylobacter jejuni subsp. jejuni serotype O:2 (strain ATCC 700819 / NCTC 11168): purH (Q9PNY2)
- Campylobacter jejuni subsp. jejuni serotype O:23/36 (strain 81-176): purH (A1VZU4)
- Campylobacter jejuni subsp. jejuni serotype O:6 (strain 81116 / NCTC 11828): purH (A8FM07)
- Caulobacter vibrioides (strain ATCC 19089 / CIP 103742 / CB 15) (Caulobacter crescentus): purH (Q9ABY4)
- Cereibacter sphaeroides (strain ATCC 17023 / DSM 158 / JCM 6121 / CCUG 31486 / LMG 2827 / NBRC 12203 / NCIMB 8253 / ATH 2.4.1.) (Rhodobacter sphaeroides): purH (Q3IYU8)
- Cereibacter sphaeroides (strain ATCC 17025 / ATH 2.4.3) (Rhodobacter sphaeroides): purH (A4WWQ0)
- Cereibacter sphaeroides (strain ATCC 17029 / ATH 2.4.9) (Rhodobacter sphaeroides): purH (A3PNE9)
- Cereibacter sphaeroides (strain KD131 / KCTC 12085) (Rhodobacter sphaeroides): purH (B9KP36)
- Chelativorans sp. (strain BNC1): purH (Q11CT4)
- Chlorobaculum parvum (strain DSM 263 / NCIMB 8327) (Chlorobium vibrioforme subsp. thiosulfatophilum): purH (B3QQA5)
- Chlorobaculum tepidum (strain ATCC 49652 / DSM 12025 / NBRC 103806 / TLS) (Chlorobium tepidum): purH (Q8KFK6)
- Chlorobium chlorochromatii (strain CaD3): purH (Q3ATZ1)
- Chlorobium limicola (strain DSM 245 / NBRC 103803 / 6330): purH (B3EEI0)
- Chlorobium luteolum (strain DSM 273 / BCRC 81028 / 2530) (Pelodictyon luteolum): purH (Q3B5R1)
- Chlorobium phaeobacteroides (strain BS1): purH (B3ELV3)
- Chlorobium phaeobacteroides (strain DSM 266 / SMG 266 / 2430): purH (A1BE85)
- Chlorobium phaeovibrioides (strain DSM 265 / 1930) (Prosthecochloris vibrioformis (strain DSM 265)): purH (A4SDE6)
- Chloroflexus aurantiacus (strain ATCC 29366 / DSM 635 / J-10-fl): purH (A9WEK8)
- Chloroherpeton thalassium (strain ATCC 35110 / GB-78): purH (B3QS62)
- Chromobacterium violaceum (strain ATCC 12472 / DSM 30191 / JCM 1249 / CCUG 213 / NBRC 12614 / NCIMB 9131 / NCTC 9757 / MK): purH (Q7P0M1)
- Citrifermentans bemidjiense (strain ATCC BAA-1014 / DSM 16622 / JCM 12645 / Bem) (Geobacter bemidjiensis): purH (B5EBF9)
- Citrobacter koseri (strain ATCC BAA-895 / CDC 4225-83 / SGSC4696): purH (A8AKS0)
- Clostridioides difficile (strain 630) (Peptoclostridium difficile): purH (Q18CW0)
- Clostridium acetobutylicum (strain ATCC 824 / DSM 792 / JCM 1419 / IAM 19013 / LMG 5710 / NBRC 13948 / NRRL B-527 / VKM B-1787 / 2291 / W): purH (Q97J91)
- Clostridium beijerinckii (strain ATCC 51743 / NCIMB 8052) (Clostridium acetobutylicum): purH (A6LSB3)
- Clostridium botulinum (strain 657 / Type Ba4): purH (C3L2U9)
- Clostridium botulinum (strain ATCC 19397 / Type A): purH (A7FXD3)
- Clostridium botulinum (strain Alaska E43 / Type E3): purH (B2V3C3)
- Clostridium botulinum (strain Eklund 17B / Type B): purH (B2TN76)
- Clostridium botulinum (strain Hall / ATCC 3502 / NCTC 13319 / Type A): purH (A5I5V9)
- Clostridium botulinum (strain Kyoto / Type A2): purH (C1FV76)
- Clostridium botulinum (strain Langeland / NCTC 10281 / Type F): purH (A7GH96)
- Clostridium botulinum (strain Loch Maree / Type A3): purH (B1KZ55)
- Clostridium botulinum (strain Okra / Type B1): purH (B1IL57)
- Clostridium kluyveri (strain ATCC 8527 / DSM 555 / NBRC 12016 / NCIMB 10680 / K1): purH (A5N0Q0)
- Clostridium kluyveri (strain NBRC 12016): purH (B9E4K6)
- Clostridium novyi (strain NT): purH (A0Q1J0)
- Clostridium perfringens (strain 13 / Type A): purH (Q8XMK2)
- Clostridium perfringens (strain ATCC 13124 / DSM 756 / JCM 1290 / NCIMB 6125 / NCTC 8237 / Type A): purH (Q0TTB0)
- Clostridium perfringens (strain SM101 / Type A): purH (Q0SV48)
- Clostridium tetani (strain Massachusetts / E88): purH (Q892X3)
- Colwellia psychrerythraea (strain 34H / ATCC BAA-681) (Vibrio psychroerythus): purH (Q489F4)
- Corynebacterium ammoniagenes (Brevibacterium ammoniagenes): purH (Q9RHX6)
- Corynebacterium aurimucosum (strain ATCC 700975 / DSM 44827 / CIP 107346 / CN-1) (Corynebacterium nigricans): purH (C3PF03)
- Corynebacterium diphtheriae (strain ATCC 700971 / NCTC 13129 / Biotype gravis): purH (Q6NID8)
- Corynebacterium efficiens (strain DSM 44549 / YS-314 / AJ 12310 / JCM 11189 / NBRC 100395): purH (Q8FR29)
- Corynebacterium glutamicum (strain ATCC 13032 / DSM 20300 / JCM 1318 / BCRC 11384 / CCUG 27702 / LMG 3730 / NBRC 12168 / NCIMB 10025 / NRRL B-2784 / 534): purH (Q8NS21)
- Corynebacterium glutamicum (strain R): purH (A4QCK4)
- Cronobacter sakazakii (strain ATCC BAA-894) (Enterobacter sakazakii): purH (A7MJ89)
- Cryptococcus neoformans (strain H99 / ATCC 208821 / CBS 10515 / FGSC 9487) (Cryptococcus neoformans var. grubii serotype A): ADE16 (J9VJP1)
- Cupriavidus metallidurans (strain ATCC 43123 / DSM 2839 / NBRC 102507 / CH34) (Ralstonia metallidurans): purH (Q1LRB3)
- Cupriavidus necator (strain ATCC 17699 / DSM 428 / KCTC 22496 / NCIMB 10442 / H16 / Stanier 337) (Ralstonia eutropha): purH (Q0KEC0)
- Cupriavidus pinatubonensis (strain JMP 134 / LMG 1197) (Cupriavidus necator (strain JMP 134)): purH (Q475R4)
- Cupriavidus taiwanensis (strain DSM 17343 / BCRC 17206 / CCUG 44338 / CIP 107171 / LMG 19424 / R1) (Ralstonia taiwanensis (strain LMG 19424)): purH (B2AH76)
- Cutibacterium acnes (strain DSM 16379 / KPA171202) (Propionibacterium acnes): purH (Q6A6Y8)
- Cyanothece sp. (strain PCC 7425 / ATCC 29141): purH (B8HPG4)
- Deinococcus deserti (strain DSM 17065 / CIP 109153 / LMG 22923 / VCD115): purH (C1CWJ7)
- Deinococcus geothermalis (strain DSM 11300 / CIP 105573 / AG-3a): purH (Q1J119)
- Deinococcus radiodurans (strain ATCC 13939 / DSM 20539 / JCM 16871 / CCUG 27074 / LMG 4051 / NBRC 15346 / NCIMB 9279 / VKM B-1422 / R1): purH (Q9RW01)
- Desulfitobacterium hafniense (strain DSM 10664 / DCB-2): purH (B8FP05)
- Desulfitobacterium hafniense (strain Y51): purH (Q24QH6)
- Dictyostelium discoideum (Social amoeba): purH (Q86L14)
- Dinoroseobacter shibae (strain DSM 16493 / NCIMB 14021 / DFL 12): purH (A8LMD0)
- Ectopseudomonas mendocina (strain ymp) (Pseudomonas mendocina): purH (A4XQ60)
- Elusimicrobium minutum (strain Pei191): purH (B2KCF7)
- Enterococcus faecalis (strain ATCC 700802 / V583): purH (Q833Z3)
- Erwinia tasmaniensis (strain DSM 17950 / CFBP 7177 / CIP 109463 / NCPPB 4357 / Et1/99): purH (B2VG81)
- Escherichia coli (strain 55989 / EAEC): purH (B7LAV3)
- Escherichia coli (strain ATCC 8739 / DSM 1576 / NBRC 3972 / NCIMB 8545 / WDCM 00012 / Crooks): purH (B1IUP1)
- Escherichia coli (strain K12 / DH10B): purH (B1XC09)
- Escherichia coli (strain K12 / MC4100 / BW2952): purH (C5A0U7)
- Escherichia coli (strain K12): purH (P15639)
- Escherichia coli (strain SE11): purH (B6I5L8)
- Escherichia coli (strain SMS-3-5 / SECEC): purH (B1LPG6)
- Escherichia coli (strain UTI89 / UPEC): purH (Q1R5X1)
- Escherichia coli O127:H6 (strain E2348/69 / EPEC): purH (B7UPG1)
- Escherichia coli O139:H28 (strain E24377A / ETEC): purH (A7ZUM3)
- Escherichia coli O157:H7: purH (Q8X611)
- Escherichia coli O157:H7 (strain EC4115 / EHEC): purH (B5Z0A3)
- Escherichia coli O17:K52:H18 (strain UMN026 / ExPEC): purH (B7NFU7)
- Escherichia coli O1:K1 / APEC: purH (A1AIH7)
- Escherichia coli O45:K1 (strain S88 / ExPEC): purH (B7MIZ2)
- Escherichia coli O6:H1 (strain CFT073 / ATCC 700928 / UPEC): purH (Q8FB68)
- Escherichia coli O6:K15:H31 (strain 536 / UPEC): purH (Q0TA59)
- Escherichia coli O7:K1 (strain IAI39 / ExPEC): purH (B7NRT9)
- Escherichia coli O8 (strain IAI1): purH (B7M7R5)
- Escherichia coli O81 (strain ED1a): purH (B7MRD0)
- Escherichia coli O9:H4 (strain HS): purH (A8A7A6)
- Escherichia fergusonii (strain ATCC 35469 / DSM 13698 / CCUG 18766 / IAM 14443 / JCM 21226 / LMG 7866 / NBRC 102419 / NCTC 12128 / CDC 0568-73): purH (B7LUJ6)
- Fusobacterium nucleatum subsp. nucleatum (strain ATCC 25586 / DSM 15643 / BCRC 10681 / CIP 101130 / JCM 8532 / KCTC 2640 / LMG 13131 / VPI 4355): purH (Q8REV6)
- Gallus gallus (Chicken): ATIC (P31335)
- Geobacter metallireducens (strain ATCC 53774 / DSM 7210 / GS-15): purH (Q39RK1)
- Geobacter sp. (strain M21): purH (C6E5Z3)
- Geobacter sulfurreducens (strain ATCC 51573 / DSM 12127 / PCA): purH (Q74FJ9)
- Geotalea daltonii (strain DSM 22248 / JCM 15807 / FRC-32) (Geobacter daltonii): purH (B9M4Q6)
- Geotalea uraniireducens (strain Rf4) (Geobacter uraniireducens): purH (A5G879)
- Gloeothece citriformis (strain PCC 7424) (Cyanothece sp. (strain PCC 7424)): purH (B7KGS0)
- Haemophilus influenzae (strain ATCC 51907 / DSM 11121 / KW20 / Rd): purH (P43852)
- Halalkalibacterium halodurans (strain ATCC BAA-125 / DSM 18197 / FERM 7344 / JCM 9153 / C-125) (Bacillus halodurans): purH (Q9KF53)
- Heliobacterium modesticaldum (strain ATCC 51547 / Ice1): purH (B0TEC5)
- Herminiimonas arsenicoxydans: purH (A4G1U6)
- Histophilus somni (strain 129Pt) (Haemophilus somnus): purH (Q0I557)
- Histophilus somni (strain 2336) (Haemophilus somnus): purH (B0UWT1)
- Homo sapiens (Human): ATIC (P31939)
- Hydrogenovibrio crunogenus (strain DSM 25203 / XCL-2) (Thiomicrospira crunogena): purH (Q31II8)
- Jannaschia sp. (strain CCS1): purH (Q28K03)
- Janthinobacterium sp. (strain Marseille) (Minibacterium massiliensis): purH (A6SUQ1)
- Klebsiella pneumoniae subsp. pneumoniae (strain ATCC 700721 / MGH 78578): purH (A6TGR3)
- Klebsiella variicola (strain 342) (Klebsiella pneumoniae): purH (B5XYD2)
- Lacticaseibacillus casei (strain BL23) (Lactobacillus casei): purH (B3WF93)
- Lacticaseibacillus paracasei (strain ATCC 334 / BCRC 17002 / CCUG 31169 / CIP 107868 / KCTC 3260 / NRRL B-441) (Lactobacillus paracasei): purH (Q037V3)
- Lactiplantibacillus plantarum (strain ATCC BAA-793 / NCIMB 8826 / WCFS1) (Lactobacillus plantarum): purH (Q88U29)
- Lactobacillus acidophilus (strain ATCC 700396 / NCK56 / N2 / NCFM): purH (Q5FIV5)
- Lactobacillus delbrueckii subsp. bulgaricus (strain ATCC 11842 / DSM 20081 / BCRC 10696 / JCM 1002 / NBRC 13953 / NCIMB 11778 / NCTC 12712 / WDCM 00102 / Lb 14): purH (Q1G9G2)
- Lactobacillus delbrueckii subsp. bulgaricus (strain ATCC BAA-365 / Lb-18): purH (Q049M1)
- Lactococcus lactis subsp. cremoris (strain MG1363): purH (A2RJY0)
- Lactococcus lactis subsp. cremoris (strain SK11): purH (Q02Y66)
- Lactococcus lactis subsp. lactis (strain IL1403) (Streptococcus lactis): purH (Q9CFG0)
- Laribacter hongkongensis (strain HLHK9): purH (C1D6F1)
- Latilactobacillus sakei subsp. sakei (strain 23K) (Lactobacillus sakei subsp. sakei): purH (Q38XW3)
- Leifsonia xyli subsp. xyli (strain CTCB07): purH (Q6AD62)
- Leptospira biflexa serovar Patoc (strain Patoc 1 / ATCC 23582 / Paris): purH (B0SQ10)
- Leptospira biflexa serovar Patoc (strain Patoc 1 / Ames): purH (B0SGW3)
- Leptospira borgpetersenii serovar Hardjo-bovis (strain JB197): purH (Q04T56)
- Leptospira borgpetersenii serovar Hardjo-bovis (strain L550): purH (Q051H8)
- Leptospira interrogans serogroup Icterohaemorrhagiae serovar Lai (strain 56601): purH (Q8F3W6)
- Leptospira interrogans serogroup Icterohaemorrhagiae serovar copenhageni (strain Fiocruz L1-130): purH (Q72RT5)
- Leuconostoc citreum (strain KM20): purH (B1MY42)
- Leuconostoc mesenteroides subsp. mesenteroides (strain ATCC 8293 / DSM 20343 / BCRC 11652 / CCM 1803 / JCM 6124 / NCDO 523 / NBRC 100496 / NCIMB 8023 / NCTC 12954 / NRRL B-1118 / 37Y): purH (Q03Y85)
- Ligilactobacillus salivarius (strain UCC118) (Lactobacillus salivarius): purH (Q1WU55)
- Limosilactobacillus reuteri (strain DSM 20016) (Lactobacillus reuteri): purH (A5VHU2)
- Limosilactobacillus reuteri subsp. reuteri (strain JCM 1112) (Lactobacillus reuteri): purH (B2G5C2)
- Listeria innocua serovar 6a (strain ATCC BAA-680 / CLIP 11262): purH (Q92AP3)
- Listeria monocytogenes serotype 4a (strain HCC23): purH (B8DDZ2)
- Listeria monocytogenes serotype 4b (strain CLIP80459): purH (C1KW64)
- Listeria monocytogenes serotype 4b (strain F2365): purH (Q71YQ3)
- Listeria monocytogenes serovar 1/2a (strain ATCC BAA-679 / EGD-e): purH (Q8Y6C5)
- Listeria welshimeri serovar 6b (strain ATCC 35897 / DSM 20650 / CCUG 15529 / CIP 8149 / NCTC 11857 / SLCC 5334 / V8): purH (A0AJL9)
- Lysinibacillus sphaericus (strain C3-41): purH (B1HTV8)
- Macrococcoides caseolyticum (strain JCSC5402) (Macrococcus caseolyticus): purH (B9EAZ2)
- Magnetococcus marinus (strain ATCC BAA-1437 / JCM 17883 / MC-1): purH (A0LDB0)
- Mesorhizobium japonicum (strain LMG 29417 / CECT 9101 / MAFF 303099) (Mesorhizobium loti (strain MAFF 303099)): purH (Q98ES7)
- Methylobacillus flagellatus (strain ATCC 51484 / DSM 6875 / VKM B-1610 / KT): purH (Q1H4G7)
- Microcystis aeruginosa (strain NIES-843 / IAM M-2473): purH (B0JL55)
- Moorella thermoacetica (strain ATCC 39073 / JCM 9320): purH (Q2RGU9)
- Mus musculus (Mouse): Atic (Q9CWJ9)
- Mycobacterium bovis (strain ATCC BAA-935 / AF2122/97): purH (P67542)
- Mycobacterium bovis (strain BCG / Pasteur 1173P2): purH (A1KH91)
- Mycobacterium bovis (strain BCG / Tokyo 172 / ATCC 35737 / TMC 1019): purH (C1ALU3)
- Mycobacterium leprae (strain Br4923): purH (B8ZU05)
- Mycobacterium leprae (strain TN): purH (Q9Z5H5)
- Mycobacterium marinum (strain ATCC BAA-535 / M): purH (B2HEC3)
- Mycobacterium sp. (strain JLS): purH (A3Q5N7)
- Mycobacterium sp. (strain KMS): purH (A1UL88)
- Mycobacterium sp. (strain MCS): purH (Q1B3W0)
- Mycobacterium tuberculosis (strain ATCC 25177 / H37Ra): purH (A5U0Z7)
- Mycobacterium tuberculosis (strain ATCC 25618 / H37Rv): purH (P9WHM7)
- Mycobacterium tuberculosis (strain CDC 1551 / Oshkosh): purH (P9WHM6)
- Mycobacterium ulcerans (strain Agy99): purH (A0PWC5)
- Mycolicibacterium paratuberculosis (strain ATCC BAA-968 / K-10) (Mycobacterium paratuberculosis): purH (Q9RAJ5)
- Myxococcus xanthus (strain DK1622): purH (Q1D898)
- Natranaerobius thermophilus (strain ATCC BAA-1301 / DSM 18059 / JW/NM-WN-LF): purH (B2A5W1)
- Neisseria gonorrhoeae (strain ATCC 700825 / FA 1090): purH (Q5F6T1)
- Neisseria gonorrhoeae (strain NCCP11945): purH (B4RP71)
- Neisseria meningitidis serogroup A / serotype 4A (strain DSM 15465 / Z2491): purH (Q9JUQ8)
- Neisseria meningitidis serogroup B (strain ATCC BAA-335 / MC58): purH (Q9JZM7)
- Neisseria meningitidis serogroup C (strain 053442): purH (A9M4I2)
- Neisseria meningitidis serogroup C / serotype 2a (strain ATCC 700532 / DSM 15464 / FAM18): purH (A1KTP9)
- Nitrosococcus oceani (strain ATCC 19707 / BCRC 17464 / JCM 30415 / NCIMB 11848 / C-107): purH (Q3JC90)
- Nocardioides sp. (strain ATCC BAA-499 / JS614): purH (A1SMP8)
- Nostoc punctiforme (strain ATCC 29133 / PCC 73102): purH (B2IX54)
- Nostoc sp. (strain PCC 7120 / SAG 25.82 / UTEX 2576): purH (Q8YSJ2)
- Oceanobacillus iheyensis (strain DSM 14371 / CIP 107618 / JCM 11309 / KCTC 3954 / HTE831): purH (Q8CXK7)
- Oenococcus oeni (strain ATCC BAA-331 / PSU-1): purH (Q04EU6)
- Paraburkholderia phymatum (strain DSM 17167 / CIP 108236 / LMG 21445 / STM815) (Burkholderia phymatum): purH (B2JGU1)
- Paraburkholderia phytofirmans (strain DSM 17436 / LMG 22146 / PsJN) (Burkholderia phytofirmans): purH (B2SYJ7)
- Paraburkholderia xenovorans (strain LB400): purH (Q13UC4)
- Paracoccus denitrificans (strain Pd 1222): purH (A1B5K8)
- Parasynechococcus marenigrum (strain WH8102): purH (Q7TTX6)
- Parvibaculum lavamentivorans (strain DS-1 / DSM 13023 / NCIMB 13966): purH (A7HSQ6)
- Pasteurella multocida (strain Pm70): purH (P57828)
- Pectobacterium atrosepticum (strain SCRI 1043 / ATCC BAA-672) (Erwinia carotovora subsp. atroseptica): purH (Q6DAL2)
- Pectobacterium carotovorum subsp. carotovorum (strain PC1): purH (C6DHT5)
- Pediococcus pentosaceus (strain ATCC 25745 / CCUG 21536 / LMG 10740 / 183-1w): purH (Q03E83)
- Pelobacter propionicus (strain DSM 2379 / NBRC 103807 / OttBd1): purH (A1AS76)
- Pelodictyon phaeoclathratiforme (strain DSM 5477 / BU-1): purH (B4SDT6)
- Persephonella marina (strain DSM 14350 / EX-H1): purH (C0QRH2)
- Petrotoga mobilis (strain DSM 10674 / SJ95): purH (A9BIX9)
- Photorhabdus laumondii subsp. laumondii (strain DSM 15139 / CIP 105565 / TT01) (Photorhabdus luminescens subsp. laumondii): purH (Q7N954)
- Polynucleobacter asymbioticus (strain DSM 18221 / CIP 109841 / QLW-P1DMWA-1) (Polynucleobacter necessarius subsp. asymbioticus): purH (A4T025)
- Polynucleobacter necessarius subsp. necessarius (strain STIR1): purH (B1XS23)
- Pongo abelii (Sumatran orangutan) (Pongo pygmaeus abelii): ATIC (Q5R5C2)
- Prochlorococcus marinus (strain AS9601): purH (A2BP65)
- Prochlorococcus marinus (strain MIT 9211): purH (A9BDN8)
- Prochlorococcus marinus (strain MIT 9215): purH (A8G2S6)
- Prochlorococcus marinus (strain MIT 9301): purH (A3PAY7)
- Prochlorococcus marinus (strain MIT 9303): purH (A2CCK6)
- Prochlorococcus marinus (strain MIT 9312): purH (Q31CR6)
- Prochlorococcus marinus (strain MIT 9313): purH (Q7TUM7)
- Prochlorococcus marinus (strain MIT 9515): purH (A2BUP7)
- Prochlorococcus marinus (strain NATL1A): purH (A2C098)
- Prochlorococcus marinus (strain NATL2A): purH (Q46HA8)
- Prochlorococcus marinus (strain SARG / CCMP1375 / SS120): purH (Q7VDS0)
- Prochlorococcus marinus subsp. pastoris (strain CCMP1986 / NIES-2087 / MED4): purH (Q7TUG1)
- Prosthecochloris aestuarii (strain DSM 271 / SK 413): purH (B4S3H9)
- Proteus mirabilis (strain HI4320): purH (B4EYT2)
- Pseudoalteromonas translucida (strain TAC 125): purH (Q3IIC3)
- Pseudomonas aeruginosa (strain ATCC 15692 / DSM 22644 / CIP 104116 / JCM 14847 / LMG 12228 / 1C / PRS 101 / PAO1): purH (Q9HUV9)
- Pseudomonas aeruginosa (strain LESB58): purH (B7V1R6)
- Pseudomonas aeruginosa (strain UCBPP-PA14): purH (Q02FG6)
- Pseudomonas entomophila (strain DSM 28517 / CCUG 61470 / CECT 7985 / L48): purH (Q1I4C1)
- Pseudomonas fluorescens (strain ATCC BAA-477 / NRRL B-23932 / Pf-5): purH (Q4KIX5)
- Pseudomonas fluorescens (strain SBW25): purH (C3K6E0)
- Pseudomonas paraeruginosa (strain DSM 24068 / PA7) (Pseudomonas aeruginosa (strain PA7)): purH (A6VCW0)
- Pseudomonas putida (strain ATCC 47054 / DSM 6125 / CFBP 8728 / NCIMB 11950 / KT2440): purH (Q88DK3)
- Pseudomonas putida (strain ATCC 700007 / DSM 6899 / JCM 31910 / BCRC 17059 / LMG 24140 / F1): purH (A5W9K7)
- Pseudomonas putida (strain GB-1): purH (B0KJZ6)
- Pseudomonas putida (strain W619): purH (B1J5T3)
- Pseudomonas syringae pv. tomato (strain ATCC BAA-871 / DC3000): purH (Q87VR9)
- Psychrobacter arcticus (strain DSM 17307 / VKM B-2377 / 273-4): purH (Q4FRN8)
- Psychrobacter cryohalolentis (strain ATCC BAA-1226 / DSM 17306 / VKM B-2378 / K5): purH (Q1QA75)
- Psychrobacter sp. (strain PRwf-1): purH (A5WFX4)
- Psychromonas ingrahamii (strain DSM 17664 / CCUG 51855 / 37): purH (A1SZJ2)
- Ralstonia nicotianae (strain ATCC BAA-1114 / GMI1000) (Ralstonia solanacearum): purH (Q8Y232)
- Ralstonia pickettii (strain 12J): purH (B2UFL5)
- Rattus norvegicus (Rat): Atic (O35567)
- Rhizobium etli (strain ATCC 51251 / DSM 11541 / JCM 21823 / NBRC 15573 / CFN 42): purH (Q2K2T6)
- Rhizobium etli (strain CIAT 652): purH (B3PS36)
- Rhizobium johnstonii (strain DSM 114642 / LMG 32736 / 3841) (Rhizobium leguminosarum bv. viciae): purH (Q1MA35)
- Rhizobium leguminosarum bv. trifolii (strain WSM2304): purH (B5ZV31)
- Rhizobium meliloti (strain 1021) (Ensifer meliloti) (Sinorhizobium meliloti): purH (Q92KX6)
- Rhizobium rhizogenes (strain K84 / ATCC BAA-868) (Agrobacterium radiobacter): purH (B9JEU9)
- Rhodopirellula baltica (strain DSM 10527 / NCIMB 13988 / SH1): purH (Q7UKJ8)
- Rhodospirillum rubrum (strain ATCC 11170 / ATH 1.1.1 / DSM 467 / LMG 4362 / NCIMB 8255 / S1): purH (Q2RN46)
- Rippkaea orientalis (strain PCC 8801 / RF-1) (Cyanothece sp. (strain PCC 8801)): purH (B7K3N8)
- Roseobacter denitrificans (strain ATCC 33942 / OCh 114) (Erythrobacter sp. (strain OCh 114)) (Roseobacter denitrificans): purH (Q16CE0)
- Ruegeria pomeroyi (strain ATCC 700808 / DSM 15171 / DSS-3) (Silicibacter pomeroyi): purH (Q5LN38)
- Ruegeria sp. (strain TM1040) (Silicibacter sp.): purH (Q1GKJ2)
- Ruminiclostridium cellulolyticum (strain ATCC 35319 / DSM 5812 / JCM 6584 / H10) (Clostridium cellulolyticum): purH (B8I490)
- Saccharomyces cerevisiae (strain ATCC 204508 / S288c) (Baker's yeast): ADE16 (P54113), ADE17 (P38009)
- Salmonella agona (strain SL483): purH (B5F1I9)
- Salmonella arizonae (strain ATCC BAA-731 / CDC346-86 / RSK2980): purH (A9MHC3)
- Salmonella dublin (strain CT_02021853): purH (B5FQM1)
- Salmonella enteritidis PT4 (strain P125109): purH (B5QYG1)
- Salmonella gallinarum (strain 287/91 / NCTC 13346): purH (B5RFH8)
- Salmonella heidelberg (strain SL476): purH (B4TDF3)
- Salmonella newport (strain SL254): purH (B4T108)
- Salmonella paratyphi A (strain AKU_12601): purH (B5BJS5)
- Salmonella paratyphi A (strain ATCC 9150 / SARB42): purH (Q5PKA9)
- Salmonella paratyphi B (strain ATCC BAA-1250 / SPB7): purH (A9N0L8)
- Salmonella paratyphi C (strain RKS4594): purH (C0Q2T8)
- Salmonella schwarzengrund (strain CVM19633): purH (B4TQL6)
- Salmonella typhi: purH (Q8Z335)
- Salmonella typhimurium (strain LT2 / SGSC1412 / ATCC 700720): purH (P26978)
- Schizosaccharomyces pombe (strain 972 / ATCC 24843) (Fission yeast): ade10 (O74928)
- Serratia proteamaculans (strain 568): purH (A8G8G3)
- Shewanella amazonensis (strain ATCC BAA-1098 / SB2B): purH (A1S2J9)
- Shewanella denitrificans (strain OS217 / ATCC BAA-1090 / DSM 15013): purH (Q12IP4)
- Shewanella frigidimarina (strain NCIMB 400): purH (Q088G0)
- Shewanella halifaxensis (strain HAW-EB4): purH (B0TR91)
- Shewanella loihica (strain ATCC BAA-1088 / PV-4): purH (A3QII0)
- Shewanella oneidensis (strain ATCC 700550 / JCM 31522 / CIP 106686 / LMG 19005 / NCIMB 14063 / MR-1): purH (Q8EJM1)
- Shewanella pealeana (strain ATCC 700345 / ANG-SQ1): purH (A8GZM3)
- Shewanella piezotolerans (strain WP3 / JCM 13877): purH (B8CTW4)
- Shewanella sediminis (strain HAW-EB3): purH (A8FQD4)
- Shewanella woodyi (strain ATCC 51908 / MS32): purH (B1KNA0)
- Shigella boydii serotype 18 (strain CDC 3083-94 / BS512): purH (B2TWJ3)
- Shigella boydii serotype 4 (strain Sb227): purH (Q31TZ1)
- Shigella dysenteriae serotype 1 (strain Sd197): purH (Q32AH9)
- Shigella flexneri: purH (Q83IR9)
- Shigella flexneri serotype 5b (strain 8401): purH (Q0SXZ4)
- Shigella sonnei (strain Ss046): purH (Q3YUX8)
- Shouchella clausii (strain KSM-K16) (Alkalihalobacillus clausii): purH (Q5WJ82)
- Sinorhizobium fredii (strain NBRC 101917 / NGR234): purH (C3MAR5)
- Sinorhizobium medicae (strain WSM419) (Ensifer medicae): purH (A6UED3)
- Sodalis glossinidius (strain morsitans): purH (Q2NWQ7)
- Sorangium cellulosum (strain So ce56) (Polyangium cellulosum (strain So ce56)): purH (A9GIT1)
- Staphylococcus aureus (strain COL): purH (Q5HH11)
- Staphylococcus aureus (strain JH1): purH (A6U0P1)
- Staphylococcus aureus (strain JH9): purH (A5IRW0)
- Staphylococcus aureus (strain MRSA252): purH (Q6GI11)
- Staphylococcus aureus (strain MSSA476): purH (Q6GAE0)
- Staphylococcus aureus (strain MW2): purH (Q8NX88)
- Staphylococcus aureus (strain Mu50 / ATCC 700699): purH (P67543)
- Staphylococcus aureus (strain N315): purH (P67544)
- Staphylococcus aureus (strain NCTC 8325 / PS 47): purH (Q2FZI6)
- Staphylococcus aureus (strain Newman): purH (A6QFT1)
- Staphylococcus aureus (strain USA300): purH (Q2FI05)
- Staphylococcus aureus (strain bovine RF122 / ET3-1): purH (Q2YX50)
- Staphylococcus carnosus (strain TM300): purH (B9DQ42)
- Staphylococcus epidermidis (strain ATCC 12228 / FDA PCI 1200): purH (Q8CT27)
- Staphylococcus epidermidis (strain ATCC 35984 / DSM 28319 / BCRC 17069 / CCUG 31568 / BM 3577 / RP62A): purH (Q5HQ97)
- Staphylococcus haemolyticus (strain JCSC1435): purH (Q4L582)
- Staphylococcus saprophyticus subsp. saprophyticus (strain ATCC 15305 / DSM 20229 / NCIMB 8711 / NCTC 7292 / S-41): purH (Q49WJ7)
- Stenotrophomonas maltophilia (strain K279a): purH (B2FJP9)
- Stenotrophomonas maltophilia (strain R551-3): purH (B4SL92)
- Streptococcus agalactiae serotype III (strain NEM316): purH (P67545)
- Streptococcus agalactiae serotype Ia (strain ATCC 27591 / A909 / CDC SS700): purH (Q3K3Z7)
- Streptococcus agalactiae serotype V (strain ATCC BAA-611 / 2603 V/R): purH (P67546)
- Streptococcus equi subsp. equi (strain 4047): purH (C0MB61)
- Streptococcus equi subsp. zooepidemicus (strain H70): purH (C0MC89)
- Streptococcus gordonii (strain Challis / ATCC 35105 / BCRC 15272 / CH1 / DL1 / V288): purH (A8AUA2)
- Streptococcus mutans serotype c (strain ATCC 700610 / UA159): purH (Q8DWK8)
- Streptococcus pneumoniae (strain 70585): purH (C1C9V4)
- Streptococcus pneumoniae (strain ATCC 700669 / Spain 23F-1): purH (B8ZJN3)
- Streptococcus pneumoniae (strain ATCC BAA-255 / R6): purH (Q8DRM1)
- Streptococcus pneumoniae (strain Hungary19A-6): purH (B1I7V8)
- Streptococcus pneumoniae (strain JJA): purH (C1CBM7)
- Streptococcus pneumoniae (strain P1031): purH (C1CHW2)
- Streptococcus pneumoniae (strain Taiwan19F-14): purH (C1CNS9)
- Streptococcus pneumoniae serotype 19F (strain G54): purH (B5E5J9)
- Streptococcus pneumoniae serotype 2 (strain D39 / NCTC 7466): purH (Q04N19)
- Streptococcus pneumoniae serotype 4 (strain ATCC BAA-334 / TIGR4): purH (Q97T99)
- Streptococcus pyogenes serotype M12 (strain MGAS2096): purH (Q1JE78)
- Streptococcus pyogenes serotype M12 (strain MGAS9429): purH (Q1JP34)
- Streptococcus pyogenes serotype M18 (strain MGAS8232): purH (Q8P310)
- Streptococcus pyogenes serotype M2 (strain MGAS10270): purH (Q1JJ80)
- Streptococcus pyogenes serotype M28 (strain MGAS6180): purH (Q48VY9)
- Streptococcus pyogenes serotype M3 (strain ATCC BAA-595 / MGAS315): purH (P0DD60)
- Streptococcus pyogenes serotype M3 (strain SSI-1): purH (P0DD61)
- Streptococcus pyogenes serotype M4 (strain MGAS10750): purH (Q1J934)
- Streptococcus pyogenes serotype M49 (strain NZ131): purH (B5XJ20)
- Streptococcus pyogenes serotype M6 (strain ATCC BAA-946 / MGAS10394): purH (Q5XEF2)
- Streptococcus suis: purH (Q9F1T4)
- Streptococcus suis (strain 05ZYH33): purH (A4VSB5)
- Streptococcus suis (strain 98HAH33): purH (A4VYK5)
- Streptococcus thermophilus (strain ATCC BAA-491 / LMD-9): purH (Q03MZ6)
- Streptococcus uberis (strain ATCC BAA-854 / 0140J): purH (B9DSR6)
- Streptomyces coelicolor (strain ATCC BAA-471 / A3(2) / M145): purH (Q9KY50)
- Stutzerimonas stutzeri (strain A1501) (Pseudomonas stutzeri): purH (A4VPK9)
- Symbiobacterium thermophilum (strain DSM 24528 / JCM 14929 / IAM 14863 / T): purH (Q67KG3)
- Synechococcus elongatus (strain ATCC 33912 / PCC 7942 / FACHB-805) (Anacystis nidulans R2): purH (Q31R91)
- Synechococcus sp. (strain CC9311): purH (Q0IDE8)
- Synechococcus sp. (strain CC9605): purH (Q3AN13)
- Synechococcus sp. (strain CC9902): purH (Q3B083)
- Synechococcus sp. (strain WH7803): purH (A5GIF4)
- Synechocystis sp. (strain ATCC 27184 / PCC 6803 / Kazusa): purH (P74741)
- Syntrophomonas wolfei subsp. wolfei (strain DSM 2245B / Goettingen): purH (Q0AW31)
- Syntrophotalea carbinolica (strain DSM 2380 / NBRC 103641 / GraBd1) (Pelobacter carbinolicus): purH (Q3A2D6)
- Thermoanaerobacter pseudethanolicus (strain ATCC 33223 / 39E) (Clostridium thermohydrosulfuricum): purH (B0KBQ1)
- Thermoanaerobacter sp. (strain X514): purH (B0K3Q8)
- Thermodesulfovibrio yellowstonii (strain ATCC 51303 / DSM 11347 / YP87): purH (B5YLE5)
- Thermosynechococcus vestitus (strain NIES-2133 / IAM M-273 / BP-1): purH (Q8DIN5)
- Thermotoga maritima (strain ATCC 43589 / DSM 3109 / JCM 10099 / NBRC 100826 / MSB8): purH (Q9X0X6)
- Tolumonas auensis (strain DSM 9187 / NBRC 110442 / TA 4): purH (C4LA41)
- Trichlorobacter lovleyi (strain ATCC BAA-1151 / DSM 17278 / SZ) (Geobacter lovleyi): purH (B3E7F6)
- Trichodesmium erythraeum (strain IMS101): purH (Q116T4)
- Trichormus variabilis (strain ATCC 29413 / PCC 7937) (Anabaena variabilis): purH (Q3M6G3)
- Variovorax paradoxus (strain S110): purH (C5CL84)
- Vibrio atlanticus (strain LGP32) (Vibrio splendidus (strain Mel32)): purH (B7VM57)
- Vibrio campbellii (strain ATCC BAA-1116): purH (A7MXG0)
- Vibrio cholerae serotype O1 (strain ATCC 39315 / El Tor Inaba N16961): purH (Q9KV80)
- Vibrio cholerae serotype O1 (strain ATCC 39541 / Classical Ogawa 395 / O395): purH (A5F3U8)
- Vibrio cholerae serotype O1 (strain M66-2): purH (C3LQN2)
- Vibrio parahaemolyticus serotype O3:K6 (strain RIMD 2210633): purH (Q87KT0)
- Vibrio vulnificus (strain CMCP6): purH (Q8DD06)
- Vibrio vulnificus (strain YJ016): purH (Q7MGT5)
- Wigglesworthia glossinidia brevipalpis: purH (Q8D244)
- Xanthomonas campestris pv. campestris (strain 8004): purH (Q4UZD2)
- Xanthomonas campestris pv. campestris (strain ATCC 33913 / DSM 3586 / NCPPB 528 / LMG 568 / P 25): purH (Q8PD47)
- Xanthomonas campestris pv. campestris (strain B100): purH (B0RN27)
- Xanthomonas citri pv. citri (strain 306): purH (Q8PQ19)
- Xanthomonas euvesicatoria pv. vesicatoria (strain 85-10) (Xanthomonas campestris pv. vesicatoria): purH (Q3BY85)
- Xanthomonas oryzae pv. oryzae (strain KACC10331 / KXO85): purH (Q5H5H7)
- Xanthomonas oryzae pv. oryzae (strain MAFF 311018): purH (Q2P866)
- Xanthomonas oryzae pv. oryzae (strain PXO99A): purH (B2SRB2)
- Xylella fastidiosa (strain 9a5c): purH (Q9PC10)
- Xylella fastidiosa (strain M12): purH (B0U7A0)
- Xylella fastidiosa (strain M23): purH (B2I4L7)
- Xylella fastidiosa (strain Temecula1 / ATCC 700964): purH (Q87D58)
- Yersinia enterocolitica serotype O:8 / biotype 1B (strain NCTC 13174 / 8081): purH (A1JIJ7)
- Yersinia pestis: purH (Q8ZAR3)
- Yersinia pestis (strain Pestoides F): purH (A4TS14)
- Yersinia pestis bv. Antiqua (strain Angola): purH (A9R8E1)
- Yersinia pestis bv. Antiqua (strain Antiqua): purH (Q1C1V9)
- Yersinia pestis bv. Antiqua (strain Nepal516): purH (Q1CN60)
- Yersinia pseudotuberculosis serotype I (strain IP32953): purH (Q66FN5)
- Yersinia pseudotuberculosis serotype IB (strain PB1/+): purH (B2K130)
- Yersinia pseudotuberculosis serotype O:1b (strain IP 31758): purH (A7FNG6)
- Yersinia pseudotuberculosis serotype O:3 (strain YPIII): purH (B1JJL6)
